Curated chemical-gene interactions, Comparative Toxicogenomics Database
Organism: Homo sapiens

The compound results in increased expression of mRNA:
- CYP3A4 (PMID 17293382)

Interactions in context:
- the compound inhibits the reaction [SLC5A5 protein results in increased uptake of Iodides] (PMID 32065294)

Effects on cell and tissue processes:
- the compound results in increased cellular response to DNA damage stimulus, in Spleen, Lymphocytes, Cell Line (PMID 19591892)
- the compound inhibits the reaction [[SLC5A5 protein results in increased positive regulation of iodide transport] which results in increased uptake of Iodides], in HEK293 Cells (PMID 32065294)

Compound: etoxazole (MeSH C508136)
